# [acyl-carrier-protein] 4'-pantetheine-phosphohydrolase
KEGG reaction R01623

[Equation]
Acyl-carrier protein + H2O <=> Pantetheine 4'-phosphate + Apo-[acyl-carrier protein]

[Compounds]
  H2O (C00001, H2O)
  Acyl-carrier protein (C00229, HSR)
  Pantetheine 4'-phosphate (C01134, C11H23N2O7PS)
  Apo-[acyl-carrier protein] (C03688)

[Pathways]
  Pantothenate and CoA biosynthesis (map00770)
  Metabolic pathways (map01100)

[Enzymes]
  [acyl-carrier-protein] phosphodiesterase (EC 3.1.4.14)

[Orthologs]
  acyl carrier protein phosphodiesterase (acpH, K08682): E. coli acpH
  [acyl-carrier-protein] phosphodiesterase (pptH, K28885)

[Cross-references]
  RHEA: 20540
